Organism: Homo sapiens

Complexes listed under this subunit:
1. HT_DM_Cluster336: UGT2B11, UGT2B15, UGT8, [this subunit], TMEM214, UGT3A1 [Compleat; PMID 22036573]

Subunit: UGT3A2